Ligand: Pcdhga11
Organism: Mus musculus

Receptors in cell-cell communication lists:
- Pcdhga11: listed by CellChatDB v2, ConnectomeDB2025; PCDH signalling; cell-cell contact; PMID 35253643, 32694982, 25171406
- Ryk (Inactive tyrosine-protein kinase RYK): listed by NicheNet v1; predicted